EC 3.2.1.4: cellulase (BRENDA) (part 26 of 49)
Reaction: endohydrolysis of (1->4)-beta-D-glucosidic linkages in cellulose, lichenin and cereal beta-D-glucans

Variants (continued):
- targeted construction of chimeric enzymes of cellulase from Sulfolobus solfataricus P2 and cellulase CelA from Thermotoga maritima. The fusion protein SSO1949-CelA-SSO1949 consists of 193 amino acids SSO1949 followed by 76 amino acids CelA and 39 amino acids SSO1949. The catalytic center with the two catalytic glutamate residues is derived from SSO1949 whereas the reducing end of the substrate binding cleft comes from CelA. The fusion protein CelA-SSO1949-CelA consists of 70 amino acids CelA followed by 163 amino acids SSO1949 and 29 amino acids CelA. Most of the active center is derived from SSO1949; Thermotoga maritima, Saccharolobus solfataricus [Kufner 2013]
- the FnIII-like domain is deleted from Cel19A-90, reducing activity with bacterial microcrystalline cellulose to 43% of the wild-type; Thermobifida fusca [Zhou 2004]
- the enzyme consists of an N-terminal signal peptide, two glycosyl hydrolase family 5 catalytic modules, two novel carbohydrate-binding modules, two linker sequences, and a C-terminal sequence with an unknown function. Removal of the carbohydrate-binding modules from rCel5A reduces the catalytic activities with various polysaccharides remarkably; [Eubacterium] cellulosolvens [Yoda 2005]
- usage of gene egl3 promoter for expression of gene bgl1, encoding a beta-glucosidase, in Trichoderma reesei, the mutant strain shows 4fold increased beta-glucosidase activity compared to the wild-type enzyme; Trichoderma reesei [Rahman 2009b]
- variants (M44-11, S75 and S78) show 2.03fold to 2.68fold increased activities toward sodium carboxymethyl cellulose; Bacillus subtilis [Lin 2009]
- A153V (mutant with increased activity on 1-ethyl-3-methylimidazolium acetate pretreated biomass. Mutant displays 130% of wild-type activity with carboxymethyl cellulose); Thermotoga maritima [Chen 2013]
- A170S (site-directed mutagenesis, the mutant shows highly reduced activity compared to the wild-type enzyme); Reticulitermes speratus [Ni 2010]
- A211D (site-directed mutagenesis, the mutant shows reduced activity at different pH values compared to the wild-type enzyme); Cellulomonas fimi [Cockburn 2011]
- A241E improved thermal stability; Phanerodontia chrysosporium [Ito 2013]
- A253S (site-directed mutagenesis, the mutant shows reduced activity at different pH values compared to the wild-type enzyme); Cellulomonas fimi [Cockburn 2011]
- A3V/A6Q/T7K/A8P/N10T/E18K/P22D/P58T/Y60L/N157A/D181N/E183Q (mutant is more active and stable than wild-type Cel7A or Trichoderma reesei Cel7A in aqueous ionic liquids solutions, i.e. up to 43% (w/w) 1,3-dimethylimdazolium dimethylphosphate and 20% (w/w) 1-ethyl-3-methylimidazolium acetate); Rasamsonia emersonii [Wolski 2016]
- A6L/A8E/N10V/P58E/T59S/Y60L/L73V/G80A/V84I/S87N/S89D/K92T/L105V/L108M/Q109E/N220T/V222F/S301K/I308V/S311G/N312K/Q316N/P317S/N318E/D320T/I321W/T325G/T438N/G439P/T440P/P441G/S442G/H471M (mutant is more active and stable than wild-type Cel7A or Trichoderma reesei Cel7A in aqueousionic liquids solutions, i.e. up to 43% (w/w) 1,3-dimethylimdazolium dimethylphosphate and 20% (w/w) 1-ethyl-3-methylimidazolium acetate. Increase in melting temperature of 1.9-3.9°C compared to wild-type); Rasamsonia emersonii [Wolski 2016]
- A87S (site-directed mutagenesis, the mutant shows highly reduced activity compared to the wild-type enzyme); Reticulitermes speratus [Ni 2010]
- C106A/C159A (kcat/KM for p-nitrophenyl cellobiose is 1.3fold higher than wild-type value. Activity towards carboxymethyl cellulose is increased by 1.7fold); Pyrococcus horikoshii [Kang 2007a]
- C106A/C159A/C372A/C412A (kcat/KM for p-nitrophenyl cellobiose is 1.4fold higher than wild-type value. Activity towards carboxymethyl cellulose is increased by 2.1fold); Pyrococcus horikoshii [Kang 2007a]
- C106S (melting temperature of the mutant enzyme is 2°C lower than the wild-type enzyme); Pyrococcus horikoshii [Kim 2013]
- C159A (kcat/KM for p-nitrophenyl cellobiose is 1.8fold lower than wild-type value); Pyrococcus horikoshii [Kim 2007]
- C372/AC412A (kcat/KM for p-nitrophenyl cellobiose is 2.9fold higher than wild-type value. Activity towards carboxymethyl cellulose is increased by 1.6fold); Pyrococcus horikoshii [Kang 2007a]
- construction of a His6-tagged truncated enzyme mutant CtLic26A-Cel5; Acetivibrio thermocellus [Ahmed 2009]
- D114A (complete loss of activity); Phanerodontia chrysosporium [Godoy 2018]
- D117A (activity with carboxymethyl cellulose is 0.03% of wild-type activity, activity with phosphoric acid-swollen cellulose is 0.02% of wild-type activity); Thermobifida fusca [Larsson 2005]
- D117N (site-directed mutagenesis, the mutant shows reduced activity compared to the wild-type enzyme); Fomitopsis palustris [Cha 2018]
- D216C (replacement of Asp with cysteinesulfinate by combination of site-directed mutagenesis and chemical modification, the substituted cysteinyl residue is oxidized to cysteine sulfinic acid with hydrogen peroxide, the resulting protein product retains its native structure, almost inactive mutant); Cellulomonas fimi [Cockburn 2010]
- D216N (site-directed mutagenesis, the mutant shows reduced activity and a shift in pH dependence compared to the wild-type enzyme); Cellulomonas fimi [Cockburn 2010]
- D252C (site-directed mutagenesis, substitution of the catalytic acid residue Asp252, almost inactive mutant); Cellulomonas fimi [Cockburn 2010]
- D261A/R378K (Cel9A mutant, causes weaker binding to alpha-chitin than wild-type, mutation of residue near the catalytic center. Mutant has weak chitinase activity, but no soluble products are detected); Thermobifida fusca [Li 2008a]
- D287C (site-directed mutagenesis, the mutant shows reduced activity at different pH values compared to the wild-type enzyme); Cellulomonas fimi [Cockburn 2011]
- D287E (site-directed mutagenesis, the mutant shows reduced activity at different pH values compared to the wild-type enzyme); Cellulomonas fimi [Cockburn 2011]
- D287N (site-directed mutagenesis, almost inactive mutant, residual activity ta pH 7.0); Cellulomonas fimi [Cockburn 2011]
- D385N (activity towards carboxymethyl cellulose is 29.9% of wild-type activity); Pyrococcus horikoshii [Kang 2007b]
- D392A (site-directed mutagenesis, the mutant shows reduced activity compared to the wild-type enzyme); Cellulomonas fimi [Cockburn 2010]
- D392C (replacement of Asp with cysteinesulfinate by combination of site-directed mutagenesis and chemical modification, the substituted cysteinyl residue is oxidized to cysteine sulfinic acid with hydrogen peroxide, the resulting protein product retains its native structure. Oxidation of the Asp392Cys mutant enzyme restores 52% of wild-type activity when assessed at pH 7.5. The replacement of Asp392 with cysteine sulfinate induced an acidic shift in the pH profile of the enzyme such that this enzyme derivative is more active than wild-type CenA below pH 5.5); Cellulomonas fimi [Cockburn 2010]
- D392N (site-directed mutagenesis, the mutant shows reduced activity compared to the wild-type enzyme); Cellulomonas fimi [Cockburn 2010]
- D392S (site-directed mutagenesis, the mutant shows reduced activity compared to the wild-type enzyme); Cellulomonas fimi [Cockburn 2010]
- D53X (site-directed mutagenesis, inactive mutant); Reticulitermes speratus [Ni 2010]
- D55A (activity with carboxymethyl cellulose is 0.2% of wild-type activity, activity with phosphoric acid-swollen cellulose is 1.2% of wild-type activity, activity with bacterial microcrystalline cellulose from Acetobacter xylinum is 1.6% of wild-type activity); Thermobifida fusca [Zhou 2004]
- D55A/D58A (activity with carboxymethyl cellulose is less than 0.1% of wild-type activity, activity with phosphoric acid-swollen cellulose is 0.13% of wild-type activity, activity with bacterial microcrystalline cellulose from Acetobacter xylinum is 0.5% of wild-type activity); Thermobifida fusca [Zhou 2004]
- D55N (activity with carboxymethyl cellulose is 0.3% of wild-type activity, activity with phosphoric acid-swollen cellulose is 1.6% of wild-type activity, activity with bacterial microcrystalline cellulose from Acetobacter xylinum is 2.2% of wild-type activity); Thermobifida fusca [Zhou 2004]
- D56X (site-directed mutagenesis, inactive mutant); Reticulitermes speratus [Ni 2010]
- D58A (activity with carboxymethyl cellulose is 0.4% of wild-type activity, activity with phosphoric acid-swollen cellulose is 1.8% of wild-type activity, activity with bacterial microcrystalline cellulose from Acetobacter xylinum is 3.5% of wild-type activity, mutant enzyme loses about 90% of the initial activity after 15 h at 65°C, compared to 10% loss of wild-type activity); Thermobifida fusca [Zhou 2004]
- D58N (activity with carboxymethyl cellulose is 0.45% of wild-type activity, activity with phosphoric acid-swollen cellulose is 2% of wild-type activity, activity with bacterial microcrystalline cellulose from Acetobacter xylinum is 2.7% of wild-type activity, mutant enzyme loses about 20% of the initial activity after 15 h at 65°C, compared to 10% loss of wild-type activity); Thermobifida fusca [Zhou 2004]
- D79A (site-directed mutagenesis); Acetivibrio thermocellus [Jeng 2019]
- D85A (about 10% of wild-type activity); Phanerodontia chrysosporium [Godoy 2018]
- D99A (106% of wild-type activity, temperature of the midpoint of the thermal denaturation transition is decreased by 1.9°C); uncultured bacterium [Okano 2015]
- DELTA1-90 (expressed as a soluble protein in Pichia pastoris, the wild-type enzyme is anchored to membrane); Brassica napus [Molhoj 2001]
- DELTAQ1-G5 (activity towards carboxymethyl cellulose is 135.6% of wild-type activity. kcat/Km for p-nitrophenyl cellobiose is 2.3fold higher than wild-type value. Thermostability is not significantly influenced); Pyrococcus horikoshii [Kang 2007b]
- DELTAT245-L251/R252K (activity with carboxymethyl cellulose, acid-swollen cellulose or bacterial microcrystalline cellulose from Acetobacter xylinum is nearly identical to wild-type activity); Thermobifida fusca [Zhou 2004]
- E134C (site-directed mutagenesis, the catalytically inactive active-site mutant adopts a beta-jellyroll protein fold typical of the GH12-family enzymes, with two curved beta-sheets A and B and a central active-site cleft, crystal structure determination, overview); Thermotoga maritima [Cheng 2011]
- E163A (kcat/KM for p-nitrophenyl cellobiose is 6fold lower than wild-type value); Pyrococcus horikoshii [Kim 2007]
- E186Q (mutant has no cellulase activity); Acetivibrio thermocellus [Kitago 2007]
- E201A (activity towards carboxymethyl cellulose is 0.01% of wild-type activity); Pyrococcus horikoshii [Kang 2007b]
- E201A (site-directed mutagenesis, crystal structure determination with bound ligands); Pyrococcus horikoshii [Kim 2011a]
- E201Q (activity towards carboxymethyl cellulose is 1.12% of wild-type activity. kcat/Km for p-nitrophenyl cellobiose is 43fold lower than wild-type value); Pyrococcus horikoshii [Kang 2007b]
- E225H/K207G (mutant based on homology modeling and rational design, display significantly improved activity and thermostability); Thermotoga maritima [Zhang 2015b]
- E225H/K207G/D37V (mutant based on homology modeling and rational design, display significantly improved activity and thermostability); Thermotoga maritima [Zhang 2015b]
- E289V (mutation identified by error-prone rolling circle amplification. Mutation results in a 7.93-fold increase in its enzymatic activity); Bacillus amyloliquefaciens [Vu 2012]
- E342A (activity towards carboxymethyl cellulose is 0.08% of wild-type activity, no activity with p-nitrophenyl cellobiose); Pyrococcus horikoshii [Kang 2007b]
- E342A (site-directed mutagenesis, crystal structure determination with bound ligands); Pyrococcus horikoshii [Kim 2011a]
- E342Q (activity towards carboxymethyl cellulose is 0.01% of wild-type activity); Pyrococcus horikoshii [Kang 2007b]
- E359Q (mutant has no cellulase activity); Acetivibrio thermocellus [Kitago 2007]
- E368A (site-directed mutagenesis, the mutant shows reduced activity at pH values of pH 7 and pH 9, but increased activity at pH 5, compared to the wild-type enzyme); Cellulomonas fimi [Cockburn 2011]
- E368A/E407A (site-directed mutagenesis, the double mutant shows decreased activity at pH 5.0 compared to the wild-type enzyme); Cellulomonas fimi [Cockburn 2011]
- E407A (site-directed mutagenesis, the mutant shows reduced activity at pH values of pH 7 and pH 9, but increased activity at pH 5, compared to the wild-type enzyme); Cellulomonas fimi [Cockburn 2011]
- E410Q (mutation totally inactivates carboxymethyl cellulase activity of the protein); Ruminiclostridium cellulolyticum [Belaich 2002]
- E411X (site-directed mutagenesis, inactive mutant); Reticulitermes speratus [Ni 2010]
- E424A (activity with carboxymethyl cellulose is 0.13% of wild-type activity, activity with phosphoric acid-swollen cellulose is 0.2% of wild-type activity, activity with bacterial microcrystalline cellulose from Acetobacter xylinum is 0.43% of wild-type activity, kcat/Km for 2,4-dinitrophenyl beta-D-cellobioside is 8.5fold higher than the wild-type value); Thermobifida fusca [Zhou 2004]
- E424G (activity with carboxymethyl cellulose is 0.3% of wild-type activity, activity with phosphoric acid-swollen cellulose is 1.1% of wild-type activity, activity with bacterial microcrystalline cellulose from Acetobacter xylinum is 2.5% of wild-type activity, kcat/Km for 2,4-dinitrophenyl beta-D-cellobioside is 123.8fold higher than the wild-type value); Thermobifida fusca [Zhou 2004]
- E424Q (activity with carboxymethyl cellulose is less than 0.1% of wild-type activity, activity with phosphoric acid-swollen cellulose is 0.15% of wild-type activity, activity with bacterial microcrystalline cellulose from Acetobacter xylinum is 1.1% of wild-type activity); Thermobifida fusca [Zhou 2004]
- E435A (site-directed mutagenesis); Acetivibrio thermocellus [Jeng 2019]
- E44Q (inactive mutant enzyme); Ruminiclostridium cellulolyticum [Parsiegla 2008]
- E55Q (inactive mutant enzyme); Ruminiclostridium cellulolyticum [Parsiegla 2008]
- F194A (site-directed mutagenesis, the mutant shows 2fold increased activity compared to wild-type enzyme); Acetivibrio thermocellus [Nath 2019]
- F206Y improved thermal stability; Phanerodontia chrysosporium [Ito 2013]
- G117S (1.6fold increase in activity, mutation might directly affect the substratebinding affinity); Escherichia coli [Lin 2016]
- G145D/N207K (random mutagenesis, the mutant shows increased activity with carboxymethyl cellulose compared to the wild-type enzyme); Streptomyces sp. G12 [Cecchini 2018]
- G147R (site-directed mutagenesis, inactive mutant); Reticulitermes speratus [Ni 2010]
- G155C/G169C (introduction of disulfide bond for stabilization of the catalytic domain, melting temperature 54.9°C, decrease in activity with filter paper and avicel); Trichoderma reesei [Zhang 2014a]
- G155C/N182C (introduction of disulfide bond for stabilization of the catalytic domain, melting temperature 56.5°C, decrease in activity with filter paper and avicel); Trichoderma reesei [Zhang 2014a]
- G155C/N182C/N160C/G183C (introduction of disulfide bond for stabilization of the catalytic domain, melting temperature 56.9°C, decrease in activity with filter paper); Trichoderma reesei [Zhang 2014a]
- G158A (kcat/KM for p-nitrophenyl cellobiose is 2fold lower than wild-type value); Pyrococcus horikoshii [Kim 2007]
- G170C (Tm is 2.1°C higher than wild-type value, specific activity is 1.2fold higher than wild-type enzyme); Trichoderma reesei [Sandgren 2005]
- G170C/P201C (Tm is 0.7°C higher than wild-type value, specific activity is 38% of wild-type value); Trichoderma reesei [Sandgren 2005]
- G170C/P201C/V210C (Tm is 3.9°C higher than wild-type value, specific activity is 14% of wild-type value); Trichoderma reesei [Sandgren 2005]
- G170C/V210C (specific activity is 1.4fold higher than wild-type value); Trichoderma reesei [Sandgren 2005]
- G234S (Cel6B mutant, causes weaker binding to alpha-chitin than wild-type, mutation of residue near the catalytic center); Thermobifida fusca [Li 2008a]
- G263C/R307H (random mutagenesis, the mutant shows increased activity with carboxymethyl cellulose compared to the wild-type enzyme); Streptomyces sp. G12 [Cecchini 2018]
- G266C/D320C (introduction of an additional disulfide bridge, decrease in activity); Rasamsonia emersonii [Voutilainen 2010]
- G4C/A72C (introduction of an additional disulfide bridge, improves thermostability); Rasamsonia emersonii [Voutilainen 2010]
- G4C/A72C/N54C/P191C/T243C/A375C (introduction of 3 additional disulfide bridges, improves thermostability); Rasamsonia emersonii [Voutilainen 2010]
- G4C/E73C (introduction of disulfide bond for stabilization of the catalytic domain, melting temperature 56.9°C, decrease in activity with filter paper and avicel); Trichoderma reesei [Zhang 2014a]
- G4C/F71C (introduction of disulfide bond for stabilization of the catalytic domain, melting temperature 56.9°C, decrease in activity with avicel); Trichoderma reesei [Zhang 2014a]
- G4C/F71C/G155C/N182C (introduction of disulfide bond for stabilization of the catalytic domain, melting temperature 60.7°C, increase in activity with filter paper and avicel); Trichoderma reesei [Zhang 2014a]
- G4C/F71C/G155C7N182C/N160C/G183C (introduction of disulfide bond for stabilization of the catalytic domain, melting temperature 60.6°C, decrease in activity with filter paper and avicel); Trichoderma reesei [Zhang 2014a]
- G4C/F71C/N160C/G183C (introduction of disulfide bonds for stabilization of the catalytic domain, melting temperature 60.4°C, decrease in activity with filter paper and avicel); Trichoderma reesei [Zhang 2014a]
- G4C/F71C/N160C/G183C/S168T (introduction of disulfide bond for stabilization of the catalytic domain, melting temperature 62.8°C, increase in activity with filter paper and avicel); Trichoderma reesei [Zhang 2014a]
- G81C/V105C (introduction of disulfide bond for stabilization of the catalytic domain, melting temperature 55.9°C, decrease in activity with filter paper and avicel); Trichoderma reesei [Zhang 2014a]
- G91A (site-directed mutagenesis, the mutant has 3-4fold higher activity towards carboxymethyl cellulose than the wild type enzyme); Reticulitermes speratus [Ni 2010]
- G91A/K429A (site-directed mutagenesis, the double mutant has 7-13fold higher activity towards carboxymethyl cellulose than the wild type enzyme, the mutations show synegistic effects); Reticulitermes speratus [Ni 2010]
- G91A/Y97W (site-directed mutagenesis, the double mutant has 7-13fold higher activity towards carboxymethyl cellulose than the wild type enzyme, the mutations show synegistic effects); Reticulitermes speratus [Ni 2010]
- G91A/Y97W/G147R (site-directed mutagenesis, inactive mutant); Reticulitermes speratus [Ni 2010]
- G91A/Y97W/K429A (site-directed mutagenesis, the triple mutant has 7-13fold higher activity towards carboxymethyl cellulose than the wild type enzyme, the mutations show synegistic effects); Reticulitermes speratus [Ni 2010]
- G91I (site-directed mutagenesis, the mutant shows highly reduced activity compared to the wild-type enzyme); Reticulitermes speratus [Ni 2010]
- H138R (mutant with increased activity on 1-ethyl-3-methylimidazolium acetate pretreated biomass. Mutant displays 130% of wild-type activity with carboxymethyl cellulose); Thermotoga maritima [Chen 2013]
- H155A (kcat/KM for p-nitrophenyl cellobiose is 140fold lower than wild-type value); Pyrococcus horikoshii [Kim 2007]
- H161A (kcat/KM for p-nitrophenyl cellobiose is neatrly identical to wild-type value); Pyrococcus horikoshii [Kim 2007]
- H297A (activity towards carboxymethyl cellulose is 0.08% of wild-type activity); Pyrococcus horikoshii [Kang 2007b]
- H297N (activity towards carboxymethyl cellulose is 1.31% of wild-type activity. pH-optimum is 7.0, compared to 5.5-6 for wild-type enzyme); Pyrococcus horikoshii [Kang 2007b]
- I157A (kcat/KM for p-nitrophenyl cellobiose is nearly identical to wild-type value); Pyrococcus horikoshii [Kim 2007]
- I162A (kcat/KM for p-nitrophenyl cellobiose is 140fold lower than wild-type value); Pyrococcus horikoshii [Kim 2007]
- I347V (site-directed mutagenesis, the mutant shows highly reduced activity compared to the wild-type enzyme); Reticulitermes speratus [Ni 2010]
- I62T/L79I/A93T/S308P/I370V/L374P/M416V/F472I/I484V/W494R (S40 mutant, DNA shuffling. Higher hydrolytic activities than the wild-type enzyme); Bacillus subtilis [Lin 2009]
- K120E/D272H/S283G/S308P/L374P (M1-23 mutant, random mutation. Higher hydrolytic activities than the wild-type enzyme); Bacillus subtilis [Lin 2009]
- K120E/S283G/S308P/L374P (M1 mutant, random mutation. Higher hydrolytic activities than the wild-type enzyme, shows 1.25fold increase in activity); Bacillus subtilis [Lin 2009]
- K272F (mutation predicted to be thermostabilizing. Both high temperature and room temperature molecular dynamics simulations supported a stabilizing effect. Mutant exhibits higher thermostability compared with native EGI, but the specific activity of the mutant is lower); Trichoderma reesei [Bayram Akcapinar 2015]
- K292A (site-directed mutagenesis, almost inactive mutant, residual activity ta pH 7.0); Cellulomonas fimi [Cockburn 2011]
- K292A/E407A (site-directed mutagenesis, the double mutant shows increased activity at pH 5.0 compared to the wild-type enzyme); Cellulomonas fimi [Cockburn 2011]
- K429A (site-directed mutagenesis, the mutant has 3-4fold higher activity towards carboxymethyl cellulose than the wild type enzyme); Reticulitermes speratus [Ni 2010]
- K94R (increase in specific activity); Clostridium cellulovorans [Kim 2016b]
- K94R/S365P (optimal temperature of K94R/S365P is increased by 7.5°C compared to wild-type. K94R/S365P retains 78.3% relative activity at 70°C, while the wild-type retains 5.8%. K94R/S365P shows 45.1fold higher activity than the wild-type at 70°C and 3.1fold higher activity at 42.5°C, which is the optimal temperature ofthe wild type. K94R/S365P is stimulated in 2.5fold lower concentration of CaCl2 and displays delayed aggregation temperature in the presence of CaCl2 compared to the wild type. In long-term hydrolysis, K94R/S365P reduces the newly released reducing sugars after 12 h reaction); Clostridium cellulovorans [Kim 2016b]
- L103I (site-directed mutagenesis, the mutant shows highly reduced activity compared to the wild-type enzyme); Reticulitermes speratus [Ni 2010]
- L387P (site-directed mutagenesis, the mutant shows reduced activity at pH values of pH 7 and pH 9, but increased activity at pH 5, compared to the wild-type enzyme); Cellulomonas fimi [Cockburn 2011]
- M259I improved thermal stability; Phanerodontia chrysosporium [Ito 2013]
- M259L improved thermal stability; Phanerodontia chrysosporium [Ito 2013]
- N125K improved thermal stability; Phanerodontia chrysosporium [Ito 2013]
- N160C/G183C (introduction of disulfide bond for stabilization of the catalytic domain, melting temperature 56.8°C, decrease in activity with filter paper and avicel); Trichoderma reesei [Zhang 2014a]
- N194A (mutation in potential N-glycosylation site, no notable effect on the enzyme thermostability. Slight shift of pH optimum 4.5 for wild-type to 5.0 and 32-35% increase in the specific activity against carboxymethylcellulose and barley beta-glucan); Talaromyces verruculosus [Dotsenko 2016]
- N19A (mutation in potential N-glycosylation site, no notable effect on the enzyme thermostability but 26% decrease in the specific activity against carboxymethylcellulose and 12% against barley beta-glucan); Talaromyces verruculosus [Dotsenko 2016]
- N200A (activity towards carboxymethyl cellulose is 5.43% of wild-type activity); Pyrococcus horikoshii [Kang 2007b]
- N236D (mutant with increased activity on 1-ethyl-3-methylimidazolium acetate pretreated biomass. Mutant displays 142% of wild-type activity with carboxymethyl cellulose); Thermotoga maritima [Chen 2013]
- N245S (site-directed mutagenesis, the mutant shows highly reduced activity compared to the wild-type enzyme); Reticulitermes speratus [Ni 2010]
- N320C (site-directed mutagenesis, almost inactive mutant, residual activity ta pH 7.0); Cellulomonas fimi [Cockburn 2011]
- N320D (site-directed mutagenesis, the mutant shows highly reduced activity at different pH values compared to the wild-type enzyme); Cellulomonas fimi [Cockburn 2011]
- N320E (site-directed mutagenesis, almost inactive mutant, residual activity ta pH 7.0); Cellulomonas fimi [Cockburn 2011]
- N360D (site-directed mutagenesis, almost inactive mutant, residual activity ta pH 7.0); Cellulomonas fimi [Cockburn 2011]
- N360H (site-directed mutagenesis, the mutant shows reduced activity at different pH values compared to the wild-type enzyme); Cellulomonas fimi [Cockburn 2011]
- N360K (site-directed mutagenesis, almost inactive mutant, residual activity ta pH 7.0); Cellulomonas fimi [Cockburn 2011]
- N360R (site-directed mutagenesis, almost inactive mutant, residual activity ta pH 7.0); Cellulomonas fimi [Cockburn 2011]
- N38D (site-directed mutagenesis, the mutant shows highly reduced activity compared to the wild-type enzyme); Reticulitermes speratus [Ni 2010]
- N39D/K120E/N175H/V255A/S308P/L386S/K398R (S75 mutant, DNA shuffling. Higher hydrolytic activities than the wild-type enzyme); Bacillus subtilis [Lin 2009]
- N42A (mutation in potential N-glycosylation site, no notable effect on the enzyme thermostability. Slight shift of pH optimum 4.5 for wild-type to 5.0 and 12-13% increase in the specific activity against carboxymethylcellulose and barley beta-glucan); Talaromyces verruculosus [Dotsenko 2016]
- N54C/P191C (introduction of an additional disulfide bridge, improves thermostability); Rasamsonia emersonii [Voutilainen 2010]
- N92D (replaxement of the general base in the catalytic mechanism, drastic decrease in activity. Unlike Asn92, residue Asp92 is mobile); Phanerodontia chrysosporium [Godoy 2018]
- N95D (site-directed mutagenesis, the mutant shows reduced activity compared to the wild-type enzyme); Fomitopsis palustris [Cha 2018]
- P164A (kcat/KM for p-nitrophenyl cellobiose is 6fold lower than wild-type value); Pyrococcus horikoshii [Kim 2007]
- P201C (Tm is 0.7°C higher than wild-type value, specific activity is 50% of wild-type value); Trichoderma reesei [Sandgren 2005]
- P201C (Tm is 3.9°C higher than wild-type value, specific activity is 80% of wild-type value); Trichoderma reesei [Sandgren 2005]
- P228R (random mutagenesis, the mutant shows increased activity with carboxymethyl cellulose compared to the wild-type enzyme); Streptomyces sp. G12 [Cecchini 2018]
- P74C (melting temperature of the mutant enzyme is 2°C lower than the wild-type enzyme); Pyrococcus horikoshii [Kim 2013]
- P74C/C106S (melting temperature of the mutant enzyme is 2°C lower than the wild-type enzyme); Pyrococcus horikoshii [Kim 2013]
- Q126F (mutation predicted to be thermostabilizing. Both high temperature and room temperature molecular dynamics simulations supported a stabilizing effect. Mutant exhibits higher thermostability compared with native EGI, but the specific activity of the mutant is lower); Trichoderma reesei [Bayram Akcapinar 2015]
- Q190C/I200C (introduction of an additional disulfide bridge, decrease in activity); Rasamsonia emersonii [Voutilainen 2010]
- Q202K (site-directed mutagenesis, almost inactive mutant); Reticulitermes speratus [Ni 2010]
- Q204K improved thermal stability; Phanerodontia chrysosporium [Ito 2013]
- Q256C (site-directed mutagenesis, almost inactive mutant, residual activity ta pH 7.0); Cellulomonas fimi [Cockburn 2011]
- Q256D (site-directed mutagenesis, the mutant shows reduced activity at different pH values compared to the wild-type enzyme); Cellulomonas fimi [Cockburn 2011]
- Q256E (site-directed mutagenesis, the mutant shows reduced activity at different pH values compared to the wild-type enzyme); Cellulomonas fimi [Cockburn 2011]
- Q274V (mutation predicted to be thermostabilizing. Both high temperature and room temperature molecular dynamics simulations supported a stabilizing effect. Mutant exhibits higher thermostability compared with native EGI, but the specific activity of the mutant is lower); Trichoderma reesei [Bayram Akcapinar 2015]
- Q306A (25% of the activity with avicel as compared to wild-type enzyme); Pyrococcus horikoshii [Kim 2011b]
- Q307R/A309S improved thermal stability; Phanerodontia chrysosporium [Ito 2013]
- Q381S/F382L improved thermal stability; Phanerodontia chrysosporium [Ito 2013]
- Q40A (94% of wild-type activity); uncultured bacterium [Okano 2015]

References:
[Belaich 2002] Belaich, A.; Parsiegla, G.; Gal, L.; Villard, C.; Haser, R.; Belaich, J.P. Cel9M, a new family 9 cellulase of the Clostridium cellulolyticum cellulosome (2002), J. Bacteriol., 184, 1378-1384.
[Molhoj 2001] Molhoj, M.; Ulvskov, P.; Dal Degan, F. Characterization of a functional soluble form of a Brassica napus membrane-anchored endo-1,4-beta-glucanase heterologously expressed in Pichia pastoris (2001), Plant Physiol., 127, 674-684.
[Yoda 2005] Yoda, K.; Toyoda, A.; Mukoyama, Y.; Nakamura, Y.; Minato, H. Cloning, sequencing, and expression of a Eubacterium cellulosolvens 5 gene encoding an endoglucanase (Cel5A) with novel carbohydrate-binding modules, and properties of Cel5A (2005), Appl. Environ. Microbiol., 71, 5787-5793.
[Zhou 2004] Zhou, W.; Irwin, D.C.; Escovar-Kousen, J.; Wilson, D.B. Kinetic studies of Thermobifida fusca Cel9A active site mutant enzymes (2004), Biochemistry, 43, 9655-9663.
[Larsson 2005] Larsson, A.M.; Bergfors, T.; Dultz, E.; Irwin, D.C.; Roos, A.; Driguez, H.; Wilson, D.B.; Jones, T.A. Crystal structure of Thermobifida fusca endoglucanase Cel6A in complex with substrate and inhibitor: the role of tyrosine Y73 in substrate ring distortion (2005), Biochemistry, 44, 12915-12922.
[Sandgren 2005] Sandgren, M.; Stahlberg, J.; Mitchinson, C. Structural and biochemical studies of GH family 12 cellulases: improved thermal stability, and ligand complexes (2005), Prog. Biophys. Mol. Biol., 89, 246-291.
[Kim 2007] Kim, H.W.; Takagi, Y.; Hagihara, Y.; Ishikawa, K. Analysis of the putative substrate binding region of hyperthermophilic endoglucanase from Pyrococcus horikoshii (2007), Biosci. Biotechnol. Biochem., 71, 2585-2587.
[Kang 2007a] Kang, H.J.; Uegaki, K.; Fukada, H.; Ishikawa, K. Improvement of the enzymatic activity of the hyperthermophilic cellulase from Pyrococcus horikoshii (2007), Extremophiles, 11, 251-256.
[Kitago 2007] Kitago, Y.; Karita, S.; Watanabe, N.; Kamiya, M.; Aizawa, T.; Sakka, K.; Tanaka, I. Crystal structure of Cel44A, a glycoside hydrolase family 44 endoglucanase from Clostridium thermocellum (2007), J. Biol. Chem., 282, 35703-35711.
[Kang 2007b] Kang, H.J.; Ishikawa, K. Analysis of active center in hyperthermophilic cellulase from Pyrococcus horikoshii (2007), J. Microbiol. Biotechnol., 17, 1249-1253.
[Parsiegla 2008] Parsiegla, G.; Reverbel, C.; Tardif, C.; Driguez, H.; Haser, R. Structures of mutants of cellulase Cel48F of Clostridium cellulolyticum in complex with long hemithiocellooligosaccharides give rise to a new view of the substrate pathway during processive action (2008), J. Mol. Biol., 375, 499-510.
[Lin 2009] Lin, L.; Meng, X.; Liu, P.; Hong, Y.; Wu, G.; Huang, X.; Li, C.; Dong, J.; Xiao, L.; Liu, Z. Improved catalytic efficiency of endo-beta-1,4-glucanase from Bacillus subtilis BME-15 by directed evolution (2009), Appl. Microbiol. Biotechnol., 82, 671-679.
[Li 2008a] Li, Y.; Wilson, D.B. Chitin binding by Thermobifida fusca cellulase catalytic domains (2008), Biotechnol. Bioeng., 100, 644-652.
[Cockburn 2010] Cockburn, D.W.; Vandenende, C.; Clarke, A.J. Modulating the pH-activity profile of cellulase by substitution: replacing the general base catalyst aspartate with cysteinesulfinate in cellulase A from Cellulomonas fimi (2010), Biochemistry, 49, 2042-2050.
[Ni 2010] Ni, J.; Takehara, M.; Watanabe, H. Identification of activity related amino acid mutations of a GH9 termite cellulase (2010), Biores. Technol., 101, 6438-6446.
[Rahman 2009b] Rahman, Z.; Shida, Y.; Furukawa, T.; Suzuki, Y.; Okada, H.; Ogasawara, W.; Morikawa, Y. Application of Trichoderma reesei cellulase and xylanase promoters through homologous recombination for enhanced production of extracellular beta-glucosidase I (2009), Biosci. Biotechnol. Biochem., 73, 1083-1089.
[Ahmed 2009] Ahmed, S.; Deka, D.; Jawed, M.; Goyal, D.; Fontes, C.; Goyal, A. Biochemical characterization of a recombinant derivative (CtLic26A-Cel5) of a cellulosomal cellulase from Clostridium thermocellum (2009), Curr. Trends Biotechnol. Pharm., 3, 56-63.
[Kim 2011a] Kim, H.W.; Ishikawa, K. Functional analysis of hyperthermophilic endocellulase from Pyrococcus horikoshii by crystallographic snapshots (2011), Biochem. J., 437, 223-230.
[Cockburn 2011] Cockburn, D.; Clarke, A. Modulating the pH-activity profile of cellulase A from Cellulomonas fimi by replacement of surface residues (2011), Protein Eng., 24, 429-437.
[Cheng 2011] Cheng, Y.; Ko, T.; Wu, T.; Ma, Y.; Huang, C.; Lai, H.; Wang, A.; Liu, J.; Guo, R. Crystal structure and substrate-binding mode of cellulase 12A from Thermotoga maritima (2011), Proteins, 79, 1193-1204.
[Kufner 2013] Kufner, K.; Lipps, G. Construction of a chimeric thermoacidophilic beta-endoglucanase (2013), BMC Biochem., 14, 11.
[Kim 2013] Kim, H.W.; Ishikawa, K. The role of disulfide bond in hyperthermophilic endocellulase (2013), Extremophiles, 17, 593-599.
[Vu 2012] Vu, V.H.; Kim, K. Improvement of cellulase activity using error-prone rolling circle amplification and site-directed mutagenesis (2012), J. Microbiol. Biotechnol., 22, 607-613.
[Chen 2013] Chen, Z.; Pereira, J.H.; Liu, H.; Tran, H.M.; Hsu, N.S.; Dibble, D.; Singh, S.; Adams, P.D.; Sapra, R.; Hadi, M.Z.; Simmons, B.A.; Sale, K.L. Improved activity of a thermophilic cellulase, Cel5A, from Thermotoga maritima on ionic liquid pretreated switchgrass (2013), PLoS ONE, 8, e79725.
[Kim 2016b] Kim, S.J.; Joo, J.E.; Jeon, S.D.; Hyeon, J.E.; Kim, S.W.; Um, Y.S.; Han, S.O. Enhanced thermostability of mesophilic endoglucanase Z with a high catalytic activity at active temperatures (2016), Int. J. Biol. Macromol., 86, 269-276.
[Zhang 2014a] Zhang, S.; Wang, Y.; Song, X.; Hong, J.; Zhang, Y.; Yao, L. Improving Trichoderma reesei Cel7B thermostability by targeting the weak spots (2014), J. Chem. Inf. Model., 54, 2826-2833.
[Zhang 2015b] Zhang, J.; Shi, H.; Xu, L.; Zhu, X.; Li, X. Site-directed mutagenesis of a hyperthermophilic endoglucanase Cel12B from Thermotoga maritima based on rational design (2015), PLoS ONE, 10, e0133824.
[Bayram Akcapinar 2015] Bayram Akcapinar, G.; Venturini, A.; Martelli, P.L.; Casadio, R.; Sezerman, U.O. Modulating the thermostability of endoglucanase I from Trichoderma reesei using computational approaches (2015), Protein Eng. Des. Sel., 28, 127-135.
[Okano 2015] Okano, H.; Kanaya, E.; Ozaki, M.; Angkawidjaja, C.; Kanaya, S. Structure, activity, and stability of metagenome-derived glycoside hydrolase family 9 endoglucanase with an N-terminal Ig-like domain (2015), Protein Sci., 24, 408-419.
[Voutilainen 2010] Voutilainen, S.; Murray, P.; Tuohy, M.; Koivula, A. Expression of Talaromyces emersonii cellobiohydrolase Cel7A in Saccharomyces cerevisiae and rational mutagenesis to improve its thermostability and activity (2010), Protein Eng. Des. Sel., 23, 69-79 .
[Ito 2013] Ito, Y.; Ikeuchi, A.; Imamura, C. Advanced evolutionary molecular engineering to produce thermostable cellulase by using a small but efficient library (2013), Protein Eng. Des. Sel., 26, 73-79 .
[Wolski 2016] Wolski, P.; Dana, C.; Clark, D.; Blanch, H. Engineering ionic liquid-tolerant cellulases for biofuels production (2016), Protein Eng. Des. Sel., 29, 117-122 .
[Kim 2011b] Kim, H.; Ishikawa, K. Functional analysis of hyperthermophilic endocellulase from Pyrococcus horikoshii by crystallographic snapshots (2011), Biochem. J., 437, 223-230 .
[Lin 2016] Lin, L.; Fu, C.; Huang, W. Improving the activity of the endoglucanase, Cel8M from Escherichia coli by error-prone PCR (2016), Enzyme Microb. Technol., 86, 52-58 .
[Dotsenko 2016] Dotsenko, A.; Gusakov, A.; Rozhkova, A.; Sinitsyna, O.; Nemashkalov, V.; Sinitsyn, A. Effect of N-linked glycosylation on the activity and other properties of recombinant endoglucanase IIa (Cel5A) from Penicillium verruculosum (2016), Protein Eng. Des. Sel., 29, 495-501 .
[Godoy 2018] Godoy, A.S.; Pereira, C.S.; Ramia, M.P.; Silveira, R.L.; Camilo, C.M.; Kadowaki, M.A.; Lange, L.; Busk, P.K.; Nascimento, A.S.; Skaf, M.S.; Polikarpov, I. Structure, computational and biochemical analysis of PcCel45A endoglucanase from Phanerochaete chrysosporium and catalytic mechanisms of GH45 subfamily C members (2018), Sci. Rep., 8, 3678 .
[Cecchini 2018] Cecchini, D.A.; Pepe, O.; Pennacchio, A.; Fagnano, M.; Faraco, V. Directed evolution of the bacterial endo-beta-1,4-glucanase from Streptomyces sp. G12 towards improved catalysts for lignocellulose conversion (2018), AMB Express, 8, 74 .
[Cha 2018] Cha, J.H.; Yoon, J.J.; Cha, C.J. Functional characterization of a thermostable endoglucanase belonging to glycoside hydrolase family 45 from Fomitopsis palustris (2018), Appl. Microbiol. Biotechnol., 102, 6515-6523 .
[Nath 2019] Nath, P.; Dhillon, A.; Kumar, K.; Sharma, K.; Jamaldheen, S.B.; Moholkar, V.S.; Goyal, A. Development of bi-functional chimeric enzyme (CtGH1-L1-CtGH5-F194A) from endoglucanase (CtGH5) mutant F194A and ?-1,4-glucosidase (CtGH1) from Clostridium thermocellum with enhanced activity and structural integrity (2019), Biores. Technol., 282, 494-501 .
[Jeng 2019] Jeng, W.Y.; Liu, C.I.; Lu, T.J.; Lin, H.J.; Wang, N.C.; Wang, A.H. Crystal structures of the C-terminally truncated endoglucanase Cel9Q from Clostridium thermocellum complexed with cellodextrins and Tris (2019), ChemBioChem, 20, 295-307 .